# MAP3K7+TAB1 complex

Organism: Homo sapiens

## Subunits
Mitogen-activated protein kinase kinase kinase 7 (MAP3K7, UniProt O43318), EC 2.7.11.25. Serine/threonine kinase which acts as an essential component of the MAP kinase signal transduction pathway. Plays an important role in the cascades of cellular responses evoked by changes in the environment. Mediates signal transduction of TRAF6, various cytokines including interleukin-1 (IL-1), transforming growth factor-beta (TGFB), TGFB-related factors like BMP2 and BMP4, toll-like receptors (TLR), tumor necrosis factor receptor CD40 and B-cell receptor (BCR). Ceramides are also able to activate MAP3K7/TAK1. Once activated, acts as an upstream activator of the MKK/JNK signal transduction cascade and the p38 MAPK signal transduction cascade through the phosphorylation and activation of several MAP kinase kinases like MAP2K1/MEK1, MAP2K3/MKK3, MAP2K6/MKK6 and MAP2K7/MKK7. These MAP2Ks in turn activate p38 MAPKs, c-jun N-terminal kinases (JNKs) and I-kappa-B kinase complex (IKK). Both p38 MAPK and JNK pathways control the transcription factors activator protein-1 (AP-1), while nuclear factor-kappa B is activated by IKK. MAP3K7 activates also IKBKB and MAPK8/JNK1 in response to TRAF6 signaling and mediates BMP2-induced apoptosis. In osmotic stress signaling, plays a major role in the activation of MAPK8/JNK1, but not that of NF-kappa-B. Promotes TRIM5 capsid-specific restriction activity.
TGF-beta-activated kinase 1 and MAP3K7-binding protein 1 (TAB1, UniProt Q15750). May be an important signaling intermediate between TGFB receptors and MAP3K7/TAK1. May play an important role in mammalian embryogenesis.

## Reactions it takes part in
MAP3K7+TAB1 complex + p => Serine/threonine-protein kinase NLK